RHEA:86099: Hydrolases; Glycosylases; Glycosidases, i.e. enzymes hydrolyzing O- and S-glycosyl compounds

Enzyme classification: EC 3.2.1.230, Hydrolases; Glycosylases; Glycosidases, i.e. enzymes hydrolyzing O- and S-glycosyl compounds
Equation: beta-D-galactosyl-(1->2)-D-galactose + H2O = 2 D-galactose
Left side:
- beta-D-galactosyl-(1->2)-D-galactose [β-D-Galp-(1→2)-D-Galp]: CHEBI:150215; formula C12H22O11, charge 0
- H2O [water]: CHEBI:15377; formula H2O, charge 0; SMILES O
Right side:
- 2 x D-galactose [D-galactopyranose]: CHEBI:4139; formula C6H12O6, charge 0; SMILES OC[C@H]1OC(O)[C@H](O)[C@@H](O)[C@H]1O
Status: approved, chemically balanced.
Cross-references: MetaCyc RXN-25593

Literature: PMID:39820076
